Organism: Homo sapiens

Ligands in cell-cell communication lists:
1. 17-Epiestriol: listed by MetaLinksDB; metabolite binding; score 393
2. 17-Hydroxyprogesterone: listed by MetaLinksDB; metabolite binding; score 443
3. 17a-Ethynylestradiol: listed by MetaLinksDB; metabolite binding; score 230
4. 5b-Dihydrotestosterone: listed by MetaLinksDB; metabolite binding; score 212
5. 9-cis-Retinoic acid: listed by MetaLinksDB; metabolite binding; score 393
6. Aldosterone: listed by MetaLinksDB; metabolite binding; score 464
7. Androstanedione: listed by MetaLinksDB; metabolite binding; score 290
8. Androstenedione: listed by MetaLinksDB; metabolite binding; score 284
9. Androstenol: listed by MetaLinksDB; metabolite binding; score 438
10. Bexarotene: listed by MetaLinksDB; metabolite binding; score 274
11. Budesonide: listed by MetaLinksDB; metabolite binding; score 322
12. Calcitriol: listed by MetaLinksDB; metabolite binding; score 518
13. Cholic acid: listed by MetaLinksDB; metabolite binding; score 388
14. Crustecdysone: listed by MetaLinksDB; metabolite binding; score 334
15. Danazol: listed by MetaLinksDB; metabolite binding; score 347
16. Desoximetasone: listed by MetaLinksDB; metabolite binding; score 389
17. Dexamethasone: listed by MetaLinksDB; metabolite binding; score 300
18. Dihydrotestosterone: listed by MetaLinksDB; metabolite binding; score 436
19. Epitestosterone: listed by MetaLinksDB; metabolite binding; score 291
20. Estradiol: listed by MetaLinksDB; metabolite binding; score 397
21. Ethynodiol Diacetate: listed by MetaLinksDB; metabolite binding; score 351
22. Flunisolide: listed by MetaLinksDB; metabolite binding; score 294
23. Fluocinonide: listed by MetaLinksDB; metabolite binding; score 437
24. Fluorometholone: listed by MetaLinksDB; metabolite binding; score 249
25. Flurandrenolide: listed by MetaLinksDB; metabolite binding; score 346
26. Fluticasone propionate: listed by MetaLinksDB; metabolite binding; score 385
27. Isoursodeoxycholic acid: listed by MetaLinksDB; metabolite binding; score 393
28. Liothyronine: listed by MetaLinksDB; metabolite binding; score 335
29. Lithocholic acid: listed by MetaLinksDB; metabolite binding; score 518
30. Methyltestosterone: listed by MetaLinksDB; metabolite binding; score 352
31. Mifepristone: listed by MetaLinksDB; metabolite binding; score 509
32. Nandrolone: listed by MetaLinksDB; metabolite binding; score 363
33. Norethindrone: listed by MetaLinksDB; metabolite binding; score 446
34. Oleic acid: listed by MetaLinksDB; metabolite binding; score 388
35. PA(16:0/16:0): listed by MetaLinksDB; metabolite binding; score 484
36. Prednisolone: listed by MetaLinksDB; metabolite binding; score 306
37. Progesterone: listed by MetaLinksDB; metabolite binding; score 486
38. Spironolactone: listed by MetaLinksDB; metabolite binding; score 227
39. Stanozolol: listed by MetaLinksDB; metabolite binding; score 301
40. Testosterone: listed by MetaLinksDB; metabolite binding; score 446
41. Testosterone Propionate: listed by MetaLinksDB; metabolite binding; score 310
42. all-trans-Retinoic acid: listed by MetaLinksDB; metabolite binding; score 475

Receptor: NR2F6
Protein name: Nuclear receptor subfamily 2 group F member 6